POU3F3 (POU class 3 homeobox 3)
Signalling relations curated in SPIKE. Organism: Homo sapiens.

- Interacts with: CAV2 (IP) [PMID 17353931]; CAV1 (Y2H) [PMID 17145710]; PPP1R15A (IP) [PMID 16169070]